A human gene variant entry

## Variations
* mutations; OmimVar: 146710

## Networks
* JAK-STAT signaling (nt06518)

## Diseases
* Disorders of innate immunity (H02525)

Name of this variant: IL2RB mutation
KEGG variant 3560v1, Homo sapiens
Type: Loss of function
Gene: IL2RB  interleukin-2 receptor subunit beta precursor

## References
* Fernandez IZ et al. A novel human IL2RB mutation results in T and NK cell-driven immune dysregulation. J Exp Med 216:1255-1267 (2019) doi:10.1084/jem.20182015
